Organism: Mus musculus
Source: iPTMnet
Note: the organism is that of the substrates

Substrates (phosphorylation sites) (1):
- Smad3 (SMAD family member 3): S423 (SIGNOR); S425 (SIGNOR); PMID 19458083

Enzyme: Tgfbr1
